MNXR105628: Y+LAT2 Utilized transport

Reaction: Na(+) [side 1] + glycine [side 1] + L-isoleucine [side 2] = Na(+) [side 2] + glycine [side 2] + L-isoleucine [side 1]
Mass and charge balanced. Transport between compartments.
Compounds:
- Na(+) (MNXM27; chebi:29101), Na, charge 1, SMILES [Na+]
- glycine (MNXM29; chebi:57305), C2H5NO2, charge 0, SMILES [NH3+]CC(=O)[O-]
- L-isoleucine (MNXM728337; chebi:58045), C6H13NO2, charge 0, SMILES CC[C@H](C)[C@H]([NH3+])C(=O)[O-]

The same reaction in each source database:
- BiGG r1686 (Y+LAT2 Utilized transport): Glycine [cytosol] + Sodium [cytosol] + L-Isoleucine [extracellular] = L-Isoleucine [cytosol] + Glycine [extracellular] + Sodium [extracellular]
- VMH r1686: Sodium [extracellular] + Glycine [extracellular] + L-isoleucine [cytosol] => Sodium [cytosol] + Glycine [cytosol] + L-isoleucine [extracellular]
